Automatic matches of the figure's words to Homo sapiens gene names (unchecked): TAS2R14, NFKB1, CREB1, CREB3, CREB5, CREB3L1, CREB3L2, CREB3L3, CREB3L4, CREM, ATF1, ATF2, CSP1, RCAN1, ATP8A2, PRKAR1A, PRKAR1B, PRKAR2A, PRKAR2B, PRKACA, PRKACB, PRKACG, IRF6, SERPINB3, ADCY1, ADCY2, ADCY3, ADCY4, ADCY5, ADCY6, ADCY7, ADCY8, ADCY9, ADCY10, TAS2R16, ALDH7A1, PDE2A, PDE9A, PDE10A, PDE11A, PDE1A, PDE1B, PDE1C, PDE3A, PDE3B, PDE4A, PDE4B, PDE4C, PDE4D, PDE6A, PDE6B, PDE6C, PDE7A, PDE7B, PDE8A, PDE8B, APRT, MFAP1, ADSL, HGF, IL6, SOS1

Caption: Taste receptors modulate oral immune response to microorganisms. (A) In gingiva epithelial cells (GECs) treated with S. mutans competence stimulating peptide-1 (CSP-1), a vigorous increase in intracellular calcium mobilization and secretion of cytokines/chemokines including IL-6, IL-8 and TNF-α occurred primarily through the T2R14-Gβγ-PLCβ pathway, recruiting immune cells and mediating the immune response to pathogens. (B) LPS can induce a significant dose- and time-dependent increase in adenylate cyclase (AC) activity and thereafter elevates intracellular cAMP levels, positively affecting NF-κB activity through its major effector protein kinase A (PKA) and stimulating inflammatory responses. In addition, the cAMP/PKA/cAMP response element binding protein (CREB) signaling pathway may promote the LPS-induced release of pro-inflammatory cytokines, including IL-6, IL-33, and TNF-α. In human gingival fibroblasts (HGFs), agonist-stimulated T2R16 mobilizes downstream α-gustducin to activate the phosphodiesterase (PDE) that hydrolyzes cAMP, thereby reducing intracellular cAMP levels and alleviating the LPS-induced inflammation as well as tissue injury. (C) Taste receptors of gingival solitary chemosensory cells (gSCCs) activated by bacterial metabolites would stimulate epithelial cells to release antimicrobial peptides (AMPs) as a direct bactericidal effect and also recruit immune cells to modulate the oral immune response.
Paper: Oral Microbiota-Host Interaction Mediated by Taste Receptors. Hao Dong, et al. Front Cell Infect Microbiol. 2022;12:802504. PMC9004699, F2
Pathway figure: Oral Microbiota-Host Interaction Mediated by Taste Receptors
